Col16a1 (MGI:MGI:1095396)
GO-CAM causal activity model. Organism: Mus musculus.

Annotated activities:
- Col16a1 acts causally upstream of or within cellular response to amino acid stimulus (occurs in liver) [PMID 20548288]